Protein: Olig1 (oligodendrocyte transcription factor 1)
Species: Mus musculus
Database: PhosphoSitePlus regulatory sites
Protein type: Cell development/differentiation; Transcription factor
UniProt: Q9JKN5

Modified sites with a known effect (1):
- S138 phosphorylation: GAPGRKLsKIATLLL | domain HLH | function: intracellular localization | process: cell growth, induced; cell differentiation, induced | PMID 22639060
